One subsystem of Oliveira2022 - GSM Model of the Xylella fastidiosa’s_iMS508 (BioModels MODEL2205020002), a genome-scale metabolic model of Xylella fastidiosa: 16 reactions and 14 genes.

reaction | equation | compartment | EC | gene rule | PMID
Diphosphate+Sedoheptulose7-phosphate<=>Orthophosphate+Sedoheptulose1,7-bisphosphate | Diphosphate + Sedoheptulose 7-phosphate ⇌ Orthophosphate + Sedoheptulose 1,7-bisphosphate | cytoplasmic | 2.7.1.90 | B9J09_RS01215 | -
2-Deoxy-D-ribose5-phosphate+ADP=>Deoxyribose+ATP | 2-Deoxy-D-ribose 5-phosphate + ADP → ATP + Deoxyribose | cytoplasmic | 2.7.1.15 | rbsK | -
ATP+D-Ribose=>ADP+D-Ribose5-phosphate | D-Ribose + ATP → D-Ribose 5-phosphate + ADP | cytoplasmic | 2.7.1.15 | rbsK | -
Sedoheptulose7-phosphate+D-Glyceraldehyde3-phosphate<=>D-Ribose5-phosphate+D-Xylulose5-phosphate | D-Glyceraldehyde 3-phosphate + Sedoheptulose 7-phosphate ⇌ D-Ribose 5-phosphate + D-Xylulose 5-phosphate | cytoplasmic | 2.2.1.1 | B9J09_RS04985 | -
D-Ribose5-phosphate<=>D-Ribulose5-phosphate | D-Ribose 5-phosphate ⇌ D-Ribulose 5-phosphate | cytoplasmic | 5.3.1.6 | rpiA | -
D-Ribulose5-phosphate<=>D-Xylulose5-phosphate | D-Ribulose 5-phosphate ⇌ D-Xylulose 5-phosphate | cytoplasmic | 5.1.3.1 | B9J09_RS00910 | -
D-Fructose6-phosphate+D-Glyceraldehyde3-phosphate<=>D-Erythrose4-phosphate+D-Xylulose5-phosphate | D-Glyceraldehyde 3-phosphate + D-Fructose 6-phosphate ⇌ D-Erythrose 4-phosphate + D-Xylulose 5-phosphate | cytoplasmic | 2.2.1.1 | B9J09_RS04985 | -
alpha-D-Ribose1-phosphate<=>D-Ribose5-phosphate | alpha-D-Ribose 1-phosphate ⇌ D-Ribose 5-phosphate | cytoplasmic | 5.4.2.7, 5.4.2.2 | B9J09_RS01170 or B9J09_RS00650 | -
ATP+D-Ribose5-phosphate=>AMP+5-Phospho-alpha-D-ribose1-diphosphate | D-Ribose 5-phosphate + ATP → AMP + 5-Phospho-alpha-D-ribose 1-diphosphate | cytoplasmic | 2.7.6.1 | B9J09_RS11310 | -
Diphosphate+D-Fructose6-phosphate<=>Orthophosphate+D-Fructose1,6-bisphosphate | D-Fructose 1,6-bisphosphate + Orthophosphate → Diphosphate + D-Fructose 6-phosphate | cytoplasmic | 2.7.1.90 | B9J09_RS01215 | -
D-Glucono-1,5-lactone+H2O<=>D-Gluconicacid | H2O + D-Glucono-1,5-lactone ⇌ D-Gluconic acid | cytoplasmic | 3.1.1.17 | B9J09_RS08250 | -
D-Fructose1,6-bisphosphate<=>Glyceronephosphate+D-Glyceraldehyde3-phosphate | D-Fructose 1,6-bisphosphate ⇌ D-Glyceraldehyde 3-phosphate + Glycerone phosphate | cytoplasmic | 4.1.2.13 | B9J09_RS10365 | -
2-Dehydro-3-deoxy-6-phospho-D-gluconate<=>D-Glyceraldehyde3-phosphate+Pyruvate | 2-Dehydro-3-deoxy-6-phospho-D-gluconate ⇌ D-Glyceraldehyde 3-phosphate + Pyruvate | cytoplasmic | 4.1.2.55, 4.1.2.14 | B9J09_RS09345 | -
D-Glucose6-phosphate+NADP+<=>D-Glucono-1,5-lactone6-phosphate+NADPH+H+ | NADP+ + D-Glucose 6-phosphate ⇌ D-Glucono-1,5-lactone 6-phosphate + NADPH + H+ | cytoplasmic | 1.1.1.49 | B9J09_RS09325 | -
D-Glucono-1,5-lactone6-phosphate+H2O=>6-Phospho-D-gluconate | D-Glucono-1,5-lactone 6-phosphate + H2O → 6-Phospho-D-gluconate | cytoplasmic | 3.1.1.31 | B9J09_RS09335 | -
6-Phospho-D-gluconate=>2-Dehydro-3-deoxy-6-phospho-D-gluconate+H2O | 6-Phospho-D-gluconate → H2O + 2-Dehydro-3-deoxy-6-phospho-D-gluconate | cytoplasmic | 4.2.1.12 | B9J09_RS09340 | -

Genes: B9J09_RS01215, B9J09_RS04985, B9J09_RS09340, rbsK, rpiA, B9J09_RS00910, B9J09_RS01170, B9J09_RS00650, B9J09_RS08250, B9J09_RS10365, B9J09_RS09325, B9J09_RS09335, B9J09_RS09345, B9J09_RS11310

Subsystem: Pentose phosphate pathway